Organism: Corynebacterium glutamicum (Brevibacterium saccharolyticum)

Sub-pathway: L-homocysteine from L-cystathionine
Step 1 of 1: Cystathionine beta-lyase, gene metC, UniProt Q93QC6, EC 4.4.1.13
  L,L-cystathionine + H2O = L-homocysteine + pyruvate + NH4(+) [RHEA:13965] PMID:11355704
  an S-substituted L-cysteine + H2O = a thiol + pyruvate + NH4(+) [RHEA:18121]
  Cofactors: pyridoxal 5'-phosphate
  Function: Catalyzes the transformation of cystathionine to homocysteine.
  Evidence for the pathway: experimental (PMID:11355704)

Pathway: L-methionine biosynthesis via de novo pathway (amino-acid biosynthesis) in Corynebacterium glutamicum (Brevibacterium saccharolyticum).
